Folic Acid (part 43 of 43)
Mus musculus, Comparative Toxicogenomics Database, MeSH D005492

- Folic Acid inhibits the reaction [Doxorubicin results in increased collagen fibril organization], in Heart Ventricles, Myocardium (PMID 28608983)
- Folic Acid results in increased collagen fibril organization, in Kidney (PMID 29380373, 39617304)
- Metformin inhibits the reaction [Folic Acid results in increased collagen fibril organization], in Kidney (PMID 29380373)
- trichostatin A inhibits the reaction [Folic Acid results in increased collagen fibril organization], in Kidney (PMID 39617304)
- Decitabine inhibits the reaction [[Folic Acid affects creatinine metabolic process] which results in increased abundance of Creatinine], in Serum (PMID 39617304)
- EGFR protein affects the reaction [[Folic Acid affects creatinine metabolic process] which results in increased abundance of Creatinine], in Serum (PMID 23255615)
- Folic Acid affects creatinine metabolic process, in Serum (PMID 23255615, 33404076, 35191561)
- Folic Acid affects creatinine metabolic process, in Urine (PMID 33404076)
- [Folic Acid affects creatinine metabolic process] which results in decreased abundance of Creatinine, in Urine (PMID 33404076)
- [Folic Acid affects creatinine metabolic process] which results in increased abundance of Creatinine, in Serum (PMID 23255615, 33404076, 35191561)
- [Folic Acid co-treated with Sodium Bicarbonate] affects creatinine metabolic process, in Serum (PMID 25559736)
- [[Folic Acid co-treated with Sodium Bicarbonate] affects creatinine metabolic process] which results in increased abundance of Creatinine, in Serum (PMID 25559736)
- Gefitinib promotes the reaction [[Folic Acid affects creatinine metabolic process] which results in increased abundance of Creatinine], in Serum (PMID 23255615)
- Nicorandil inhibits the reaction [[Folic Acid affects creatinine metabolic process] which results in decreased abundance of Creatinine], in Urine (PMID 33404076)
- Nicorandil inhibits the reaction [[Folic Acid affects creatinine metabolic process] which results in increased abundance of Creatinine], in Serum (PMID 33404076)
- pyrrolidine dithiocarbamic acid inhibits the reaction [[[Folic Acid co-treated with Sodium Bicarbonate] affects creatinine metabolic process] which results in increased abundance of Creatinine], in Serum (PMID 25559736)
- trichostatin A inhibits the reaction [[Folic Acid affects creatinine metabolic process] which results in increased abundance of Creatinine], in Serum (PMID 39617304)
- Trimetazidine inhibits the reaction [[Folic Acid affects creatinine metabolic process] which results in increased abundance of Creatinine], in Serum (PMID 35191561)
- Folic Acid inhibits the reaction [[sodium arsenite results in increased detection of oxidative stress] which results in increased abundance of Malondialdehyde], in Cerebellum (PMID 39720976)
- Folic Acid inhibits the reaction [[sodium arsenite results in increased detection of oxidative stress] which results in increased abundance of Nitric Oxide], in Cerebellum (PMID 39720976)
- Folic Acid inhibits the reaction [[sodium arsenite results in increased detection of oxidative stress] which results in increased abundance of Reactive Oxygen Species], in Cerebellum (PMID 39720976)
- Folic Acid results in increased detection of oxidative stress, in Kidney (PMID 35772596)
- [Folic Acid results in increased detection of oxidative stress] which results in increased abundance of Malondialdehyde, in Kidney (PMID 35772596)
- Patulin promotes the reaction [[Folic Acid results in increased detection of oxidative stress] which results in increased abundance of Malondialdehyde], in Kidney (PMID 35772596)
- Folic Acid inhibits the reaction [AGT protein affects detection of renal blood flow], in Kidney Cortex (PMID 24386282)
- Folic Acid results in increased developmental growth, in Body Regions (PMID 30920123)
- [Methionine co-treated with Choline co-treated with Folic Acid co-treated with Betaine co-treated with Vitamin B 12 co-treated with Zinc] inhibits the reaction [[Phenobarbital affects DNA methylation] which results in decreased abundance of 5-hydroxymethylcytosine], in Liver (PMID 33549593)
- Folic Acid affects the reaction [Dietary Fats affects DNA methylation on cytosine], in Adipose Tissue (PMID 29986310)
- Folic Acid affects the reaction [[APOE protein affects the susceptibility to Dietary Fats] which affects DNA-methyltransferase activity], in Aorta (PMID 28475147)
- Folic Acid inhibits the reaction [[sodium arsenite affects dopamine metabolic process] which results in decreased abundance of Dopamine], in Cerebellum (PMID 39720976)
- Folic Acid inhibits the reaction [Ethanol affects ear development], in Embryo, Mammalian, Ear (PMID 19091803)
- Folic Acid deficiency results in decreased embryo development, in Embryo, Mammalian (PMID 20534379)
- Folic Acid inhibits the reaction [Ethanol affects embryo development], in Embryo, Mammalian, Heart (PMID 19091803)
- Folic Acid inhibits the reaction [Ethanol affects embryo development], in Embryo, Mammalian, Neural Tube (PMID 19091803)
- Folic Acid inhibits the reaction [Ethanol affects embryo development], in Embryo, Mammalian, Rhombencephalon (PMID 19091803)
- Folic Acid inhibits the reaction [Ethanol affects embryo development], in Embryo, Mammalian, Mesencephalon (PMID 19091803)
- Folic Acid inhibits the reaction [Ethanol affects embryo development], in Embryo, Mammalian, Prosencephalon (PMID 19091803)
- Folic Acid inhibits the reaction [Ethanol affects embryo development], in Embryo, Mammalian, Eye (PMID 19091803)
- Folic Acid inhibits the reaction [Ethanol affects embryo development], in Embryo, Mammalian, Ear (PMID 19091803)
- Folic Acid inhibits the reaction [Ethanol affects embryo development], in Embryo, Mammalian, Branchial Region (PMID 19091803)
- Folic Acid inhibits the reaction [Ethanol affects embryo development], in Embryo, Mammalian, Forelimb (PMID 19091803)
- Folic Acid inhibits the reaction [Ethanol affects embryo development], in Embryo, Mammalian, Hindlimb (PMID 19091803)
- Folic Acid results in decreased fear response (PMID 30920123)
- [Dietary Fats affects folic acid metabolic process] which results in decreased abundance of Folic Acid, in Serum (PMID 29986310)
- Folic Acid inhibits the reaction [Ethanol affects forebrain development], in Embryo, Mammalian, Prosencephalon (PMID 19091803)
- Folic Acid inhibits the reaction [[sodium arsenite affects mitotic cell cycle process] which results in decreased G2/M transition of mitotic cell cycle], in Cerebellum (PMID 39720976)
- Folic Acid inhibits the reaction [[sodium arsenite affects gamma-aminobutyric acid metabolic process] which results in decreased abundance of gamma-Aminobutyric Acid], in Cerebellum (PMID 39720976)
- Folic Acid deficiency results in decreased glucose homeostasis, in Serum (PMID 30153273)
- [Folic Acid deficiency results in decreased glucose homeostasis] which results in increased abundance of Blood Glucose, in Serum (PMID 30153273)
- Folic Acid inhibits the reaction [Lipopolysaccharides results in decreased glutathione biosynthetic process], in Liver (PMID 24177262)
- Folic Acid inhibits the reaction [Lipopolysaccharides results in decreased glutathione biosynthetic process], in Placenta (PMID 24177262)
- Folic Acid results in decreased glutathione biosynthetic process, in Kidney (PMID 31593741)
- [Folic Acid results in decreased glutathione biosynthetic process] which results in decreased abundance of Glutathione, in Kidney (PMID 31593741)
- nilotinib inhibits the reaction [[Folic Acid results in decreased glutathione biosynthetic process] which results in decreased abundance of Glutathione], in Kidney (PMID 31593741)
- Folic Acid affects glutathione metabolic process, in Kidney (PMID 33404076, 35191561, 35772596)
- [Folic Acid affects glutathione metabolic process] which results in decreased abundance of Glutathione, in Kidney (PMID 33404076, 35191561, 35772596)
- [Folic Acid co-treated with Sodium Bicarbonate] affects glutathione metabolic process, in Kidney (PMID 25559736)
- [[Folic Acid co-treated with Sodium Bicarbonate] affects glutathione metabolic process] which results in decreased abundance of Glutathione, in Kidney (PMID 25559736)
- [[Folic Acid co-treated with Sodium Bicarbonate] affects glutathione metabolic process] which results in increased abundance of Glutathione Disulfide, in Kidney (PMID 25559736)
- Folic Acid deficiency affects glutathione metabolic process, in Cochlea (PMID 25384423)
- [Folic Acid deficiency affects glutathione metabolic process] which results in increased abundance of Glutathione, in Cochlea (PMID 25384423)
- [Folic Acid deficiency affects glutathione metabolic process] which results in increased abundance of Glutathione Disulfide, in Cochlea (PMID 25384423)
- Folic Acid inhibits the reaction [[sodium arsenite affects glutathione metabolic process] which results in increased abundance of Glutathione], in Cerebellum (PMID 39720976)
- Nicorandil inhibits the reaction [[Folic Acid affects glutathione metabolic process] which results in decreased abundance of Glutathione], in Kidney (PMID 33404076)
- Patulin promotes the reaction [[Folic Acid affects glutathione metabolic process] which results in decreased abundance of Glutathione], in Kidney (PMID 35772596)
- pyrrolidine dithiocarbamic acid inhibits the reaction [[[Folic Acid co-treated with Sodium Bicarbonate] affects glutathione metabolic process] which results in decreased abundance of Glutathione], in Kidney (PMID 25559736)
- Trimetazidine inhibits the reaction [[Folic Acid affects glutathione metabolic process] which results in decreased abundance of Glutathione], in Kidney (PMID 35191561)
- Folic Acid results in decreased glutathione peroxidase activity, in Kidney (PMID 35772596)
- Patulin promotes the reaction [Folic Acid results in decreased glutathione peroxidase activity], in Kidney (PMID 35772596)
- Folic Acid inhibits the reaction [Ethanol affects heart development], in Embryo, Mammalian, Heart (PMID 19091803)
- Folic Acid inhibits the reaction [Homocysteine affects heart formation], in Embryo, Mammalian, Heart (PMID 26993217)
- Folic Acid inhibits the reaction [Lithium Chloride affects heart formation], in Embryo, Mammalian, Heart (PMID 26993217)
- [MTHFR protein affects the susceptibility to Folic Acid] which affects hepatocyte homeostasis, in Hepatocytes (PMID 25733650)
- Folic Acid inhibits the reaction [Ethanol affects hindbrain development], in Embryo, Mammalian, Rhombencephalon (PMID 19091803)
- Decitabine inhibits the reaction [Folic Acid results in increased histone H3-K9 acetylation], in Kidney (PMID 39617304)
- Folic Acid results in increased histone H3-K9 acetylation, in Kidney (PMID 39617304)
- trichostatin A inhibits the reaction [Folic Acid results in increased histone H3-K9 acetylation], in Kidney (PMID 39617304)
- Folic Acid deficiency affects homocysteine metabolic process, in Serum (PMID 25384423)
- [Folic Acid deficiency affects homocysteine metabolic process] which results in increased abundance of Homocysteine, in Serum (PMID 25384423)
- Folic Acid inhibits the reaction [[Dietary Fats affects homocysteine metabolic process] which results in increased abundance of Homocysteine], in Serum (PMID 29986310)
- Folic Acid affects iron ion homeostasis, in Kidney (PMID 35772596)
- [Folic Acid affects iron ion homeostasis] which results in increased abundance of Iron, in Kidney (PMID 35772596)
- Patulin promotes the reaction [[Folic Acid affects iron ion homeostasis] which results in increased abundance of Iron], in Kidney (PMID 35772596)
- Folic Acid results in increased lactate dehydrogenase activity, in Serum (PMID 35191561)
- Trimetazidine inhibits the reaction [Folic Acid results in increased lactate dehydrogenase activity], in Serum (PMID 35191561)
- Folic Acid results in increased learning (PMID 30920123)
- Folic Acid results in increased leukocyte migration involved in inflammatory response, in Kidney (PMID 34619300)
- Folic Acid inhibits the reaction [Ethanol affects limb development], in Embryo, Mammalian, Forelimb (PMID 19091803)
- Folic Acid inhibits the reaction [Ethanol affects limb development], in Embryo, Mammalian, Hindlimb (PMID 19091803)
- Folic Acid affects lipid catabolic process, in Kidney (PMID 33404076, 35191561)
- [Folic Acid affects lipid catabolic process] which results in increased abundance of Malondialdehyde, in Kidney (PMID 33404076, 35191561)
- [Folic Acid co-treated with Sodium Bicarbonate] affects lipid catabolic process, in Kidney (PMID 25559736)
- [[Folic Acid co-treated with Sodium Bicarbonate] affects lipid catabolic process] which results in increased abundance of Malondialdehyde, in Kidney (PMID 25559736)
- Folic Acid results in increased lipid catabolic process, in Kidney (PMID 31593741)
- [Folic Acid results in increased lipid catabolic process] which results in increased abundance of Malondialdehyde, in Kidney (PMID 31593741)
- Nicorandil inhibits the reaction [[Folic Acid affects lipid catabolic process] which results in increased abundance of Malondialdehyde], in Kidney (PMID 33404076)
- nilotinib inhibits the reaction [[Folic Acid results in increased lipid catabolic process] which results in increased abundance of Malondialdehyde], in Kidney (PMID 31593741)
- Trimetazidine inhibits the reaction [[Folic Acid affects lipid catabolic process] which results in increased abundance of Malondialdehyde], in Kidney (PMID 35191561)
- Folic Acid affects the reaction [[APOE protein affects the susceptibility to Dietary Fats] which affects lipid droplet formation], in Sinus of Valsalva (PMID 28475147)
- Folic Acid inhibits the reaction [Homocysteine affects lipid localization], in Placenta (PMID 26993217)
- Folic Acid inhibits the reaction [Lithium Chloride affects lipid localization], in Embryo, Mammalian, Heart (PMID 26993217)
- Folic Acid inhibits the reaction [Lithium Chloride affects lipid localization], in Placenta (PMID 26993217)
- Folic Acid affects locomotory exploration behavior (PMID 25006883)
- Folic Acid inhibits the reaction [sodium arsenite results in increased macrophage activation], in Cerebellum (PMID 39720976)
- Folic Acid results in increased memory (PMID 30920123)
- Folic Acid inhibits the reaction [Ethanol affects midbrain development], in Embryo, Mammalian, Mesencephalon (PMID 19091803)
- [Folic Acid co-treated with Sodium Bicarbonate] results in decreased mitochondrion, in Kidney Tubules, Mitochondria (PMID 25559736)
- [Folic Acid co-treated with Sodium Bicarbonate] results in decreased mitochondrion organization, in Kidney Tubules, Mitochondria (PMID 25559736)
- Folic Acid inhibits the reaction [Doxorubicin results in decreased mitochondrion organization], in Mitochondria (PMID 28608983)
- Folic Acid deficiency affects mitotic cell cycle process, in Myoblasts, Cell Line (PMID 28471487)
- Folic Acid inhibits the reaction [Folic Acid deficiency affects mitotic cell cycle process], in Myoblasts, Cell Line (PMID 28471487)
- Folic Acid deficiency results in decreased myotube differentiation, in Myoblasts, Cell Line (PMID 28471487)
- [Folic Acid co-treated with Sodium Bicarbonate] results in increased necrotic cell death, in Kidney Tubules (PMID 25559736)
- Folic Acid deficiency results in increased negative regulation of multicellular organism growth, in Body Regions (PMID 30153273)
- Folic Acid inhibits the reaction [[APP protein mutant form co-treated with PSEN1 protein mutant form co-treated with MAPT protein mutant form] results in increased negative regulation of peptidyl-threonine phosphorylation], in Heart Ventricles, Myocytes, Cardiac (PMID 29068127)
- Folic Acid inhibits the reaction [[APP protein mutant form co-treated with PSEN1 protein mutant form co-treated with MAPT protein mutant form] results in increased negative regulation of phosphatidylinositol 3-kinase activity], in Heart Ventricles, Myocytes, Cardiac (PMID 29068127)
- Folic Acid results in increased negative regulation of phosphatidylinositol 3-kinase activity, in Heart Ventricles, Myocytes, Cardiac (PMID 29068127)
- Folic Acid deficiency results in decreased neural tube closure, in Embryo, Mammalian, Prosencephalon (PMID 20534379)
- Folic Acid deficiency results in decreased neural tube closure, in Embryo, Mammalian, Mesencephalon (PMID 20534379)
- Folic Acid inhibits the reaction [Ethanol affects neural tube development], in Embryo, Mammalian, Neural Tube (PMID 19091803)
- Folic Acid results in increased nitric oxide biosynthetic process, in Kidney (PMID 31593741)
- nilotinib inhibits the reaction [Folic Acid results in increased nitric oxide biosynthetic process], in Kidney (PMID 31593741)
- Folic Acid affects nitric oxide metabolic process, in Kidney (PMID 33404076, 35191561)
- [Folic Acid affects nitric oxide metabolic process] which results in increased abundance of Nitric Oxide, in Kidney (PMID 33404076, 35191561)
- Folic Acid inhibits the reaction [[AGT protein affects nitric oxide metabolic process] which results in decreased abundance of Nitric Oxide], in Kidney, Blood Vessels (PMID 24386282)
- Folic Acid inhibits the reaction [[Doxorubicin affects nitric oxide metabolic process] which results in increased abundance of Nitric Oxide], in Heart (PMID 28608983)
- Nicorandil inhibits the reaction [[Folic Acid affects nitric oxide metabolic process] which results in increased abundance of Nitric Oxide], in Kidney (PMID 33404076)
- Trimetazidine inhibits the reaction [[Folic Acid affects nitric oxide metabolic process] which results in increased abundance of Nitric Oxide], in Kidney (PMID 35191561)
- Folic Acid inhibits the reaction [[lipopolysaccharide, E coli O55-B5 affects nitric oxide transport] which results in increased secretion of Nitric Oxide], in Microglia, Cell Line, Transformed, Extracellular Fluid (PMID 27738387)
- Folic Acid deficiency affects phosphatidylcholine metabolic process, in Liver (PMID 30153273)
- [Folic Acid deficiency affects phosphatidylcholine metabolic process] which results in decreased abundance of Phosphatidylcholines, in Liver (PMID 30153273)
- Folic Acid inhibits the reaction [Dexamethasone affects placenta development], in Placenta (PMID 25912570)
- Folic Acid deficiency results in increased positive regulation of adipose tissue development, in Abdominal Fat (PMID 30153273)
- Folic Acid inhibits the reaction [[APP protein mutant form co-treated with PSEN1 protein mutant form co-treated with MAPT protein mutant form] results in increased positive regulation of cardiac muscle cell apoptotic process], in Heart Ventricles, Myocytes, Cardiac (PMID 29068127)
- CASP1 protein affects the reaction [Folic Acid deficiency affects positive regulation of interleukin-1 production], in Kidney Glomerulus, Podocytes (PMID 22647887)
- Folic Acid deficiency affects positive regulation of interleukin-1 production, in Kidney Glomerulus, Podocytes (PMID 22647887)
- PYCARD protein affects the reaction [Folic Acid deficiency affects positive regulation of interleukin-1 production], in Kidney Glomerulus, Podocytes (PMID 22647887)
- Folic Acid deficiency results in increased positive regulation of lipid storage, in Liver (PMID 30153273)
- CASP1 protein affects the reaction [Folic Acid deficiency affects positive regulation of NLRP3 inflammasome complex assembly], in Kidney Glomerulus, Podocytes (PMID 22647887)
- [Folic Acid deficiency results in increased abundance of Homocysteine] which affects positive regulation of NLRP3 inflammasome complex assembly, in Kidney Glomerulus (PMID 22647887)
- PYCARD protein affects the reaction [Folic Acid deficiency affects positive regulation of NLRP3 inflammasome complex assembly], in Kidney Glomerulus, Podocytes (PMID 22647887)
- Folic Acid deficiency results in increased positive regulation of organ growth, in Liver (PMID 30153273)
- Folic Acid results in increased positive regulation of peptidyl-threonine phosphorylation, in Heart Ventricles, Myocytes, Cardiac (PMID 29068127)
- Folic Acid results in increased reactive oxygen species biosynthetic process, in Kidney (PMID 31593741)
- nilotinib inhibits the reaction [Folic Acid results in increased reactive oxygen species biosynthetic process], in Kidney (PMID 31593741)
- [Folic Acid co-treated with Sodium Bicarbonate] affects reactive oxygen species metabolic process, in Kidney (PMID 25559736)
- [[Folic Acid co-treated with Sodium Bicarbonate] affects reactive oxygen species metabolic process] which results in increased abundance of Reactive Oxygen Species, in Kidney (PMID 25559736)
- pyrrolidine dithiocarbamic acid inhibits the reaction [[[Folic Acid co-treated with Sodium Bicarbonate] affects reactive oxygen species metabolic process] which results in increased abundance of Reactive Oxygen Species], in Kidney (PMID 25559736)
- Folic Acid deficiency affects regulation of behavior (PMID 30153273)
- [Dietary Fats co-treated with Dietary Sucrose co-treated with Sodium, Dietary co-treated with Cellulose deficiency co-treated with Folic Acid deficiency co-treated with Vitamin E deficiency co-treated with Vitamin D deficiency co-treated with Starch deficiency] affects regulation of DNA methylation, in Tail (PMID 27496716)
- [[Dietary Fats co-treated with Dietary Sucrose co-treated with Sodium, Dietary co-treated with Cellulose deficiency co-treated with Folic Acid deficiency co-treated with Vitamin E deficiency co-treated with Vitamin D deficiency co-treated with Starch deficiency] affects regulation of DNA methylation] which results in decreased methylation of ESR1 gene, in Tail (PMID 27496716)
- [[Dietary Fats co-treated with Dietary Sucrose co-treated with Sodium, Dietary co-treated with Cellulose deficiency co-treated with Folic Acid deficiency co-treated with Vitamin E deficiency co-treated with Vitamin D deficiency co-treated with Starch deficiency] affects regulation of DNA methylation] which results in increased methylation of IGF2 gene, in Tail (PMID 27496716)
- Folic Acid deficiency affects regulation of homocysteine metabolic process, in Serum (PMID 30153273)
- [Folic Acid deficiency affects regulation of homocysteine metabolic process] which results in increased abundance of Homocysteine, in Serum (PMID 30153273)
- Folic Acid inhibits the reaction [sodium arsenite affects regulation of mitochondrial membrane potential], in Cerebellum, Mitochondria (PMID 39720976)
- 6,7-dimethyl-2-(2E)-3-(1-methyl-2-phenyl-1H-pyrrolo(2,3-b)pyridin-3-yl-prop-2-enoyl)-1,2,3,4-tetrahydroisoquinoline hydrochloride inhibits the reaction [Folic Acid results in increased release of cytochrome c from mitochondria], in Kidney, Mitochondria (PMID 31447676)
- 6,7-dimethyl-2-(2E)-3-(1-methyl-2-phenyl-1H-pyrrolo(2,3-b)pyridin-3-yl-prop-2-enoyl)-1,2,3,4-tetrahydroisoquinoline hydrochloride promotes the reaction [pyrazolanthrone inhibits the reaction [Folic Acid results in increased release of cytochrome c from mitochondria]], in Kidney, Mitochondria (PMID 31447676)
- Folic Acid results in increased release of cytochrome c from mitochondria, in Kidney, Mitochondria (PMID 31447676)
- pyrazolanthrone inhibits the reaction [Folic Acid results in increased release of cytochrome c from mitochondria], in Kidney, Mitochondria (PMID 31447676)
- pyrazolanthrone promotes the reaction [6,7-dimethyl-2-(2E)-3-(1-methyl-2-phenyl-1H-pyrrolo(2,3-b)pyridin-3-yl-prop-2-enoyl)-1,2,3,4-tetrahydroisoquinoline hydrochloride inhibits the reaction [Folic Acid results in increased release of cytochrome c from mitochondria]], in Kidney, Mitochondria (PMID 31447676)
- Folic Acid deficiency affects response to arsenic-containing substance, in Urine (PMID 15694460)
- [Folic Acid deficiency affects response to arsenic-containing substance] which results in decreased abundance of Arsenicals, in Urine (PMID 15694460)
- Folic Acid deficiency results in decreased response to insulin, in Liver (PMID 30153273)
- [Vitamin B 12 co-treated with Folic Acid] inhibits the reaction [sodium arsenite results in decreased S-adenosylmethionine biosynthetic process], in Liver (PMID 37301390)
- Folic Acid deficiency results in decreased sensory perception of sound, in Brain Stem (PMID 25384423)
- Folic Acid deficiency affects superoxide anion generation, in Cochlea, Spiral Ganglion (PMID 25384423)
- Folic Acid deficiency affects superoxide anion generation, in Cochlea, Stria Vascularis (PMID 25384423)
- [Folic Acid deficiency affects superoxide anion generation] which results in increased abundance of 3-nitrotyrosine, in Cochlea, Stria Vascularis (PMID 25384423)
- [Folic Acid deficiency affects superoxide anion generation] which results in increased abundance of 3-nitrotyrosine, in Cochlea, Spiral Ganglion (PMID 25384423)
- Folic Acid inhibits the reaction [[AGT protein affects superoxide anion generation] which results in increased abundance of Superoxides], in Kidney Glomerulus (PMID 24386282)
- Folic Acid inhibits the reaction [[Doxorubicin affects superoxide anion generation] which results in increased abundance of Superoxides], in Heart Ventricles (PMID 28608983)
- [Folic Acid co-treated with Sodium Bicarbonate] results in decreased superoxide dismutase activity, in Kidney (PMID 25559736)
- Folic Acid inhibits the reaction [Doxorubicin results in decreased superoxide dismutase activity], in Heart (PMID 28608983)
- Folic Acid inhibits the reaction [sodium arsenite results in decreased superoxide dismutase activity], in Cerebellum (PMID 39720976)
- Folic Acid results in decreased superoxide dismutase activity, in Kidney (PMID 31593741, 33404076, 35191561)
- Nicorandil inhibits the reaction [Folic Acid results in decreased superoxide dismutase activity], in Kidney (PMID 33404076)
- nilotinib inhibits the reaction [Folic Acid results in decreased superoxide dismutase activity], in Kidney (PMID 31593741)
- pyrrolidine dithiocarbamic acid inhibits the reaction [[Folic Acid co-treated with Sodium Bicarbonate] results in decreased superoxide dismutase activity], in Kidney (PMID 25559736)
- Trimetazidine inhibits the reaction [Folic Acid results in decreased superoxide dismutase activity], in Kidney (PMID 35191561)
- Folic Acid deficiency results in decreased triglyceride homeostasis, in Serum (PMID 30153273)
- [Folic Acid deficiency results in decreased triglyceride homeostasis] which results in increased abundance of Triglycerides, in Serum (PMID 30153273)
- Folic Acid affects urea metabolic process, in Serum (PMID 33404076)
- [Folic Acid affects urea metabolic process] which results in increased abundance of Urea, in Serum (PMID 33404076)
- Nicorandil inhibits the reaction [[Folic Acid affects urea metabolic process] which results in increased abundance of Urea], in Serum (PMID 33404076)
- Folic Acid inhibits the reaction [Ethanol affects visual system development], in Embryo, Mammalian, Eye (PMID 19091803)
- Folic Acid affects vitamin D metabolic process, in Plasma (PMID 30405444)
- [Folic Acid affects vitamin D metabolic process] which results in increased abundance of Calcitriol, in Plasma (PMID 30405444)
- Folic Acid affects vocalization behavior (PMID 25006883)
